MNXR107434: trans,trans-farnesyl-diphosphate diphosphate-lyase (cyclizing, trichodiene-forming)

Reaction: diphosphate (MNXM11) + trichodiene (MNXM3377) = (2E,6E)-farnesyl diphosphate (MNXM1363833)
Mass and charge balanced.
Compounds:
- diphosphate (MNXM11; chebi:33019), HO7P2, charge -3, SMILES [H]OP(=O)([O-])OP(=O)([O-])[O-]
- trichodiene (MNXM3377; chebi:15861), C15H24, charge 0, SMILES C=C1CCC[C@]1(C)[C@]1(C)CC=C(C)CC1
- (2E,6E)-farnesyl diphosphate (MNXM1363833; chebi:175763), C15H25O7P2, charge -3, SMILES CC(C)=CCC/C(C)=C/CC/C(C)=C/COP(=O)([O-])OP(=O)([O-])[O-]
EC numbers: 4.2.3.6 (trichodiene synthase)

The same reaction in each source database:
- KEGG R02306 (trans,trans-farnesyl-diphosphate diphosphate-lyase (cyclizing, trichodiene-forming)): trans,trans-Farnesyl diphosphate <=> Trichodiene + Diphosphate
- MetaCyc TRICHODIENE-SYNTHASE-RXN: (2E,6E)-farnesyl diphosphate => trichodiene + diphosphate
- Rhea 12052: (2E,6E)-farnesyl diphosphate = trichodiene + diphosphate
- ModelSEED rxn01657 (trans,trans-farnesyl-diphosphate diphosphate-lyase (cyclizing, trichodiene-forming); (2E,6E)-farnesyl diphosphate diphosphate-lyase (cyclizing, trichodiene-forming); R02306; sesquiterpene cyclase; trans,trans-Farnesyl-diphosphate sesquiterpenoid-lyase; trans,trans-farnesyl-diphosphate sesquiterpenoid-lyase; trichodiene synthase; trichodiene synthetase): Farnesyldiphosphate = PPi + H+ + Trichodiene
